MNXR206446: reaction in the MetaNetX namespace

Reaction: CO2 (MNXM13) + 1,2-di-(7Z-tetradecenoyl)-sn-glycero-3-phosphoethanolamine zwitterion (MNXM1413265) = 1,2-di-(7Z-tetradecenoyl)-sn-glycero-3-phosphoserine(1-) (MNXM1413269) + H(+) (MNXM1)
Mass and charge balanced.
Compounds:
- CO2 (MNXM13; chebi:16526), CO2, charge 0, SMILES O=C=O
- 1,2-di-(7Z-tetradecenoyl)-sn-glycero-3-phosphoethanolamine zwitterion (MNXM1413265; chebi:234294), C33H62NO8P, charge 0, SMILES CCCCCC/C=C\CCCCCC(=O)OC[C@H](COP(=O)([O-])OCC[NH3+])OC(=O)CCCCC/C=C\CCCCCC
- 1,2-di-(7Z-tetradecenoyl)-sn-glycero-3-phosphoserine(1-) (MNXM1413269; chebi:234300), C34H61NO10P, charge -1, SMILES CCCCCC/C=C\CCCCCC(=O)OC[C@H](COP(=O)([O-])OC[C@H]([NH3+])C(=O)[O-])OC(=O)CCCCC/C=C\CCCCCC
- H(+) (MNXM1; mnx:PROTON), H, charge 1, SMILES [H+]

The same reaction in each source database:
- VMH PSD141: h + phosphatidylserine (ditetradec-7-enoyl, n-C14:1) => Carbon dioxide + phosphatidylethanolamine (ditetradec-7-enoyl, n-C14:1)
